enviPath rule 2,5-Cyclohexadiene-1,4-diol derivative > 1,4-Benzenediol derivative: [H][#8:7][C:3]1([H])[#6:2]([H])=[#6:1][C:6]([H])([#8:9][H])[#6:5]([H])=[#6:4]1>>[H][#8:9]-[#6:6]-1=[#6:5]-[#6:4]=[#6:3](-[#8:7][H])-[#6:2]=[#6:1]-1

[H][#8:7][C:3]1([H])[#6:2]([H])=[#6:1][C:6]([H])([#8:9][H])[#6:5]([H])=[#6:4]1
[H][#8:9]-[#6:6]-1=[#6:5]-[#6:4]=[#6:3](-[#8:7][H])-[#6:2]=[#6:1]-1